Automatic matches of the figure's words to Homo sapiens gene names (unchecked): CFI, C8A, C4BPA, CPB2, CISH, TTN, TTR, MYC, CD28, CD3G, TARP, CD2, TCAP, TNFRSF8, IL2RB, CD4, PLTP, CFP, CXCL10, CXCL11, CXCL12, CXCL13, CXCL14, CXCL9, PF4, CXCL1, CXCL2, CXCL3, CXCL5, CXCL6, CXCL8, PPBP

Caption: Liver-specific gene-regulatory networks of top KDs in meta-analysis of CRP and IL6. (CRP, C-reactive protein; eQTL, expression quantitative trait loci; IL6, interleukin-6; KD, key drivers. The bigger nodes with red outlines are the top KDs in the enriched pathway obtained from weighted KD analysis. The subnetworks of the KDs are indicated by different colors according to differences in their canonical functions.).
Paper: Molecular Biology Networks and Key Gene Regulators for Inflammatory Biomarkers Shared by Breast Cancer Development: Multi-Omics Systems Analysis. Su Yon Jung, et al. Biomolecules. 2021 Sep;11(9):1379. PMC8469138, F4a
Pathway figure: Molecular Biology Networks and Key Gene Regulators for Inflammatory Biomarkers Shared by Breast Cancer Development: Multi-Omics Systems Analysis
